Amomum seed (JP19)
KEGG drug D06743
Also called: Powdered amomum seed (JP19)

## Properties
* Source: Amomum xanthioides
* Component: Borneol, Bornyl acetate, Linalool, d-Camphor, Nerolidol, Camphene, alpha-Pinene, beta-Pinene, Cineole, Liquiritin, Bornyl acetate

## Efficacy
* Intestinal regulator, Stomachic

## Classification
* Therapeutic category of drugs in Japan > 5  Crude drugs and Chinese medicine formulations > 51  Crude drugs > 510  Crude drugs > 5100  Crude drugs
* Risk category of Japanese OTC drugs > Third-class OTC drugs > Crude drugs > Amomum seed
* Traditional Chinese Medicine in Japan > Crude drugs > Drugs for dampness > Drugs for resolving dampness
* Crude drugs > Monocot plants > Zingiberaceae (ginger family)
* Drugs listed in the Japanese Pharmacopoeia > Crude drugs

## Comment
* Zingiberaceae (ginger family) Amomum seed
* Major component: Borneol
* Therapeutic category: 5100
* Product: D06743<JP>

## Cross-references
* PubChem: 47208394
